papla-GEM: Pentose and glucuronate interconversions
Organism: Papiliotrema laurentii
17 reactions and 25 genes.

- D-glyceraldehyde + H+ + NADPH => glycerol + NADP(+) in the cytoplasm. alcohol dehydrogenase (glycerol, NADP) (EC 1.1.1.-, 1.1.1.21), encoded by PAPLA_01202 or PAPLA_02343 or PAPLA_03365 or PAPLA_03526 or PAPLA_03552 or PAPLA_04010 or PAPLA_04694 or PAPLA_04731 or PAPLA_06040.
- L-xylulose + H+ + NADPH <=> NADP(+) + xylitol in the cytoplasm. L-xylulose reductase (EC 1.1.1.10), encoded by PAPLA_01438.
- NAD + xylitol => D-xylulose + H+ + NADH in the cytoplasm. xylitol dehydrogenase (D-xyulose-forming) (EC 1.1.1.9), encoded by PAPLA_01165 or PAPLA_01206 or PAPLA_01756 or PAPLA_04370 or PAPLA_04664.
- ATP + D-xylulose => ADP + D-xylulose 5-phosphate + H+ in the cytoplasm. xylulokinase (EC 2.7.1.17), no gene assigned.
- D-ribulose 5-phosphate <=> D-xylulose 5-phosphate in the cytoplasm. ribulose 5-phosphate 3-epimerase (EC 5.1.3.1), no gene assigned.
- 2-methylbutanal + H+ + NADPH => 2-methylbutanol + NADP(+) in the cytoplasm. aldehyde dehydrogenase (2-methylbutanol, NADP) (EC 1.1.1.-, 1.1.1.2), encoded by PAPLA_00744 or PAPLA_01202 or PAPLA_01225 or PAPLA_02343 or PAPLA_02850 or PAPLA_03365 or PAPLA_03428 or PAPLA_03526 or PAPLA_03552 or PAPLA_04010 or PAPLA_04694 or PAPLA_04731 or PAPLA_06040.
- H+ + NADPH + phenylacetaldehyde => 2-phenylethanol + NADP(+) in the cytoplasm. aldehyde dehydrogenase (2-phenylethanol, NADP) (EC 1.1.1.2), encoded by PAPLA_00744 or PAPLA_01225 or PAPLA_02850 or PAPLA_03428.
- 3-methylbutanal + H+ + NADPH => isoamylol + NADP(+) in the cytoplasm. aldehyde dehydrogenase (isoamyl alcohol, NADP) (EC 1.1.1.2), encoded by PAPLA_00744 or PAPLA_01225 or PAPLA_02850 or PAPLA_03428.
- H+ + isobutyraldehyde + NADPH => isobutanol + NADP(+) in the cytoplasm. aldehyde dehydrogenase (isobutyl alcohol, NADP) (EC 1.1.1.2), encoded by PAPLA_00744 or PAPLA_01225 or PAPLA_02850 or PAPLA_03428.
- H+ + L-arabinose + NADPH => L-arabinitol + NADP(+) in the cytoplasm. arabinose reductase (EC 1.1.1.-, 1.1.1.21), encoded by PAPLA_01202 or PAPLA_02343 or PAPLA_03365 or PAPLA_03526 or PAPLA_03552 or PAPLA_04010 or PAPLA_04731 or PAPLA_04814 or PAPLA_06040.
- L-arabinitol + NAD <=> L-xylulose + H+ + NADH in the cytoplasm. arabinitol 4-dehydrogenase (EC 1.1.1.12), encoded by PAPLA_01206 or PAPLA_01756 or PAPLA_04370 or PAPLA_04664 or PAPLA_04803.
- D-glucitol + NAD => D-fructose + H+ + NADH in the cytoplasm. D-sorbitol dehydrogenase (D-fructose producing) (EC 1.1.1.14), encoded by PAPLA_01165 or PAPLA_01206 or PAPLA_01756 or PAPLA_04370 or PAPLA_04664 or PAPLA_04803.
- H+ + methylglyoxal + NADPH => (S)-lactaldehyde + NADP(+) in the cytoplasm. L-lactaldehyde:NADP+ 1-oxidoreductase (EC 1.1.1.-, 1.1.1.21, 1.1.1.265, 1.1.1.283), encoded by PAPLA_00107 or PAPLA_00155 or PAPLA_01202 or PAPLA_01753 or PAPLA_02343 or PAPLA_03365 or PAPLA_03526 or PAPLA_03552 or PAPLA_04010 or PAPLA_04731 or PAPLA_06040.
- L-glucitol + NAD => H+ + L-sorbose + NADH in the cytoplasm. L-sorbitol dehydrogenase (L-sorbose-producing) (EC 1.1.1.14), encoded by PAPLA_01165 or PAPLA_01206 or PAPLA_01756 or PAPLA_04370 or PAPLA_04664.
- D-xylose + H+ + NADPH => NADP(+) + xylitol in the cytoplasm. xylose reductase (EC 1.1.1.-, 1.1.1.21), encoded by PAPLA_01202 or PAPLA_02343 or PAPLA_03365 or PAPLA_03526 or PAPLA_04010 or PAPLA_06040.
- D-glucose 1-phosphate + H+ + UTP <=> diphosphate + UDP-D-glucose in the cytoplasm. UTP-glucose-1-phosphate uridylyltransferase (EC 2.7.7.9), no gene assigned.
- H2O + 2 NAD + UDP-D-glucose <=> UDP-D-glucuronate + 3 H+ + 2 NADH in the cytoplasm. UDP-glucose:NAD+ 6-oxidoreductase (EC 1.1.1.22), encoded by PAPLA_04775.

Genes: PAPLA_01202, PAPLA_02343, PAPLA_03365, PAPLA_03526, PAPLA_03552, PAPLA_04010, PAPLA_04694, PAPLA_04731, PAPLA_06040, PAPLA_00744, PAPLA_01225, PAPLA_02850, PAPLA_03428, PAPLA_04814, PAPLA_01165, PAPLA_01206, PAPLA_01756, PAPLA_04370, PAPLA_04664, PAPLA_04803, PAPLA_00107, PAPLA_00155, PAPLA_01753, PAPLA_04775, PAPLA_01438